MNXR169790: reaction in the MetaNetX namespace

Reaction: 9-hydroxy-octadecanoate (MNXM104659) + hexadecanoate (MNXM108) + H(+) (MNXM1) = 9-hexadecanoyloxy-octadecanoate (MNXM156538) + H2O (WATER)
Mass and charge balanced.
Compounds:
- 9-hydroxy-octadecanoate (MNXM104659; chebi:136286), C18H35O3, charge -1, SMILES CCCCCCCCCC(O)CCCCCCCC(=O)[O-]
- hexadecanoate (MNXM108; chebi:7896), C16H31O2, charge -1, SMILES CCCCCCCCCCCCCCCC(=O)[O-]
- H(+) (MNXM1; mnx:PROTON), H, charge 1, SMILES [H+]
- 9-hexadecanoyloxy-octadecanoate (MNXM156538; chebi:83670), C34H65O4, charge -1, SMILES CCCCCCCCCCCCCCCC(=O)OC(CCCCCCCCC)CCCCCCCC(=O)[O-]
- H2O (WATER; mnx:WATER), H2O, charge 0, SMILES [H]O[H]

The same reaction in each source database:
- Rhea 52052: 9-hexadecanoyloxy-octadecanoate + H2O = 9-hydroxy-octadecanoate + hexadecanoate + H(+)
